shuang-huang-lian
Homo sapiens, Comparative Toxicogenomics Database, MeSH C516400

Shuang-huang-lian results in increased cleavage of protein:
- CASP3, PARP1 (PMID 36656546)

Shuang-huang-lian results in decreased expression of protein:
- MYC (PMID 36656546)

Shuang-huang-lian results in decreased cleavage of protein:
- NOTCH1 (PMID 36656546)

Effects on cell and tissue processes:
- benzyloxycarbonylvalyl-alanyl-aspartyl fluoromethyl ketone inhibits the reaction [shuang-huang-lian results in increased apoptotic process], in Jurkat Cells (PMID 36656546)
- benzyloxycarbonylvalyl-alanyl-aspartyl fluoromethyl ketone inhibits the reaction [shuang-huang-lian results in increased apoptotic process], in T-Lymphocytes, Cell Line, Tumor (PMID 36656546)
- shuang-huang-lian results in increased apoptotic process, in Jurkat Cells (PMID 36656546)
- shuang-huang-lian results in increased apoptotic process, in T-Lymphocytes, Cell Line, Tumor (PMID 36656546)
- shuang-huang-lian results in decreased cellular metabolic process, in Jurkat Cells (PMID 36656546)
- shuang-huang-lian results in decreased cellular metabolic process, in T-Lymphocytes, Cell Line, Tumor (PMID 36656546)
